Compound: Ornithine
KEGG compound C01602
Also called: 2,5-Diaminovaleric acid; 2,5-Diaminopentanoic acid; 2,5-Diaminopentanoate

[Properties]
Formula: C5H12N2O2
Exact mass: 132.0899
Mol weight: 132.16

[Reactions]
D-Serine + Amino acid(Arg-) <=> D-Lombricine + Ornithine (R02854)

[Cross-references]
CAS: 70-26-8
PubChem: 4756
KNApSAcK: C00001384
NIKKAJI: J9.177D
